Pathway figure: Group I mGluR-signaling pathway in immune cells
Paper: Group I metabotropic glutamate receptor mediated dynamic immune dysfunction in children with fragile X syndrome. Milo Careaga, et al. J Neuroinflammation. 2014;11:110-110. PMC4107617, F3
Automatic matches of the figure's words to Homo sapiens gene names (unchecked): FOS, JUN, IL1B

Caption: Group I mGluR-signaling pathway in immune cells. Activation of pathogen associated molecular pattern (PAMP) receptors leads to a signaling cascade which can be both inhibited and assisted by group I mGluR signaling.
